Relations of Homo sapiens 13,14-dihydro-15-keto-PGF2alpha in Comparative Toxicogenomics Database, through Pathway Commons

13,14-dihydro-15-keto-PGF2alpha is produced from 15-oxoprostaglandin F2alpha [PMID 17449869, 19000823].